MNXR164008: tabersonine 3-oxygenase

Reaction: 16-methoxytabersonine (MNXM1368846) + a reduced flavin (MNXM728238) + O2 (MNXM735438) = (3R)-1,2-didehydro-3-hydroxy-16-methoxy-2,3-dihydrotabersonine (MNXM176648) + an oxidized flavin (MNXM729100) + H2O (WATER)
Not balanced or not checked.
Compounds:
- 16-methoxytabersonine (MNXM1368846; chebi:58930), C22H27N2O3, charge 1, SMILES CC[C@]12C=CC[NH+]3CC[C@@]4(C5=C(C=C(OC)C=C5)NC4=C(C(=O)OC)C1)[C@@H]32
- a reduced flavin (MNXM728238; chebi:62787), C12H11N4O2*, charge 0, SMILES [*]N1C2=CC(C)=C(C)C=C2NC2=C1NC(=O)NC2=O
- O2 (MNXM735438; chebi:15379), O2, charge 0, SMILES O=O
- (3R)-1,2-didehydro-3-hydroxy-16-methoxy-2,3-dihydrotabersonine (MNXM176648; chebi:136640), C22H27N2O4, charge 1, SMILES CC[C@]12C=CC[NH+]3CC[C@]4(C(=NC5=C4C=CC(OC)=C5)[C@@](O)(C(=O)OC)C1)[C@@H]32
- an oxidized flavin (MNXM729100; chebi:60531), C12H8N4O2*, charge -1, SMILES [*]N1C2=CC(C)=C(C)C=C2N=C2C(=O)[N-]C(=O)N=C21
- H2O (WATER; mnx:WATER), H2O, charge 0, SMILES [H]O[H]
EC numbers: 1.14.14.50 (tabersonine 3-oxygenase)

The same reaction in each source database:
- MetaCyc RXN-18616: 16-methoxytabersonine + a reduced [NADPH-hemoprotein reductase] + dioxygen => (3R)-3-hydroxy-16-methoxy-1,2-didehydro-2,3-dihydrotabersonine + an oxidized [NADPH-hemoprotein reductase] + H2O
